Mechanism by which fibroblast upregulation of VDR suppresses lung fibroblast proliferation and activation during pulmonary fibrosis
Fibroblast Upregulation of Vitamin D Receptor Represents a Self-Protective Response to Limit Fibroblast Proliferation and Activation during Pulmonary Fibrosis. Juan Wei, et al. Antioxidants (Basel). 2023 Aug;12(8). PMC10451996, F12

Schematic diagram of the mechanism by which fibroblast upregulation of VDR suppresses lung fibroblast proliferation and activation during pulmonary fibrosis. VDR is specifically upregulated in lung fibroblasts during pulmonary fibrosis. Upon activation, VDR attenuates lung fibroblast proliferation and activation. The anti-fibrotic effects of vitamin D/VDR signaling may be at least partly due to suppression of ER stress in lung fibroblasts. In this study, we have identified JAK1/STAT3 as an upstream regulator of ER stress in fibroblasts. VDR activation inhibits enrichment of STAT3 to ATF6 promoter, thus suppressing ATF6 expression in fibroblasts. Collectively, this study suggests that fibroblast VDR upregulation may be a self-protective response to limit fibroblast proliferation and activation during pulmonary fibrosis by suppressing JAK1/STAT3/ER stress pathway

Possible Homo sapiens genes, matched automatically to the figure's text: VDR, JAK1, STAT3, ATF6
